Regulon: RGA1 regulon
Species: Arabidopsis thaliana
Database: ATRM (Arabidopsis Transcriptional Regulatory Map)
Regulator gene: AT2G01570, GRAS family transcription factor family protein

Activated targets (12):
- ERS2 (AT1G04310), ethylene response sensor 2: PMID 18502975
- KNAT2 (AT1G70510), homeobox knotted-like protein: PMID 18502975
- XERICO (AT2G04240), RING/U-box superfamily protein: PMID 18941053
- CAMTA3 (AT2G22300), serine/threonine protein kinase 1: PMID 18502975
- ABI5 (AT2G36270), Basic-leucine zipper (bZIP) transcription factor family protein: PMID 18941053
- ZFP8 (AT2G41940), zinc finger protein 8: PMID 17704233
- GL1 (AT3G27920), myb domain protein 0: PMID 17704233
- ERD5 (AT3G30775), Methylenetetrahydrofolate reductase family protein: PMID 18502975
- GIS (AT3G58070), C2H2 and C2HC zinc fingers superfamily protein: PMID 17704233
- AT5G22920, CHY-type/CTCHY-type/RING-type Zinc finger protein: PMID 18502975
- GL3 (AT5G41315), basic helix-loop-helix (bHLH) DNA-binding superfamily protein: PMID 17704233
- bZIP1 (AT5G49450), basic leucine-zipper 1: PMID 18502975

Repressed targets (4):
- GA3OX1 (AT1G15550), gibberellin 3-oxidase 1: PMID 10517835
- AT3G62230, F-box family protein: PMID 18502975
- GA20OX1 (AT4G25420), 2-oxoglutarate (2OG) and Fe(II)-dependent oxygenase superfamily protein: PMID 10517835
- MYB28 (AT5G61420), myb domain protein 28: PMID 18502975
